Pathway: protoporphyrin-IX biosynthesis
Organism: Yersinia pseudotuberculosis serotype I (strain IP32953)

Class: Porphyrin-containing compound metabolism

Sub-pathway: 5-aminolevulinate from L-glutamyl-tRNA(Glu)
Step 1 of 2: Glutamyl-tRNA reductase, gene hemA (YPTB2004), UniProt Q66AX6, EC 1.2.1.70
  (S)-4-amino-5-oxopentanoate + tRNA(Glu) + NADP(+) = L-glutamyl-tRNA(Glu) + NADPH + H(+) [RHEA:12344]
  Evidence for the pathway: by sequence model
Step 2 of 2: Glutamate-1-semialdehyde 2,1-aminomutase, gene hemL (YPTB0742), UniProt Q66EF1, EC 5.4.3.8
  (S)-4-amino-5-oxopentanoate = 5-aminolevulinate [RHEA:14265]
  Cofactors: pyridoxal 5'-phosphate
  Location: Cytoplasm
  Evidence for the pathway: by sequence model

Sub-pathway: coproporphyrinogen-III from 5-aminolevulinate
Step 2 of 4: Porphobilinogen deaminase, gene hemC (YPTB0184), UniProt Q66G00, EC 2.5.1.61
  4 porphobilinogen + H2O = hydroxymethylbilane + 4 NH4(+) [RHEA:13185]
  Cofactors: dipyrromethane
  Function: Tetrapolymerization of the monopyrrole PBG into the hydroxymethylbilane pre-uroporphyrinogen in several discrete steps.
  Evidence for the pathway: by sequence model
Step 4 of 4: Uroporphyrinogen decarboxylase, gene hemE (YPTB0294), UniProt Q66FP1, EC 4.1.1.37
  uroporphyrinogen III + 4 H(+) = coproporphyrinogen III + 4 CO2 [RHEA:19865]
  Location: Cytoplasm
  Evidence for the pathway: by sequence model

Sub-pathway: protoporphyrinogen-IX from coproporphyrinogen-III (O2 route)
Step 1 of 1: Oxygen-dependent coproporphyrinogen-III oxidase, gene hemF (YPTB2754), UniProt Q668I6, EC 1.3.3.3
  coproporphyrinogen III + O2 + 2 H(+) = protoporphyrinogen IX + 2 CO2 + 2 H2O [RHEA:18257]
  Cofactors: a divalent metal cation
  Location: Cytoplasm
  Evidence for the pathway: by sequence model
